Caption: Diverse stimuli from inside or outside the cell can cause apoptosis. Inflammatory cytokines (e.g., TNFα) may continually induce the activation of caspase-8, caspase-3, and DNA fragmentation through membrane receptors. This apoptotic pathway, called the extrinsic pathway, is a direct activation of caspases. Intracellular metabolic disturbances or excess reactive oxygen species can hurt mitochondria and result in cytochrome c release and caspase-9 activation. The activated caspase-9 further stimulates caspase-3 activation and apoptosis. Because this type of apoptosis is from mitochondrion-mediated activation of caspases, it is thus named mitochondrial-dependent pathway or mitochondrial pathway. Sometimes, it is also called indirect pathway or intrinsic pathway. Mitochondrial dependent pathway is different from extrinsic apoptotic pathway, but two pathways are not mutually exclusive in liver. The mitochondrial pathway is very important during hepatic apoptosis, which is often required to amplify the relatively weak death receptor-induced apoptotic signal. Apoptotic causative factors are able to activate survival signals against cell death as well.
Paper: Pathophysiological Significance of Hepatic Apoptosis. Kewei Wang, et al. ISRN Hepatol. 2013;2013:740149. PMC4890876, F2
Pathway figure: Diverse stimuli from inside or outside the cell can cause apoptosis
